Organism: Alteromonadales
Source: RegPrecise 3
Regulator type: Transcription factor
Regulation mode: repressor
Genomes: Pseudoalteromonas tunicata D2 (4 genes); Colwellia psychrerythraea 34H (5 genes); Pseudoalteromonas atlantica T6c (4 genes)
Most common sites: TTATGCAAACGTTTGCAATT, AAATGCAAACGTTTGCATTT, AATTGCAAACGTTTGCATAA, AAACACTATCGATTGCATAT, TTTTGCAAACGATTGCATAA, TTATGCAATCGTTTGCAAAA

Regulated gene orthologs, most conserved first:
- treR (Transcriptional regulator of trehalose utilization, LacI family): 3 of 3 genomes (PTD2_20307, CPS_0978, Patl_1823)
- treT (Predicted trehalose permease, MFS family, FucP subfamily): 3 of 3 genomes (PTD2_20312, CPS_0981, Patl_1824)
- omp(Tre) (Trehalose-regulated TonB-dependent outer membrane receptor): 3 of 3 genomes (PTD2_20302, CPS_0977, Patl_1822)
- treF (Trehalase (EC 3.2.1.28)): 2 of 3 genomes (PTD2_20317, Patl_1825)
- pgm2 (Beta-phosphoglucomutase (EC 5.4.2.6)): 1 of 3 genomes (CPS_0979)

Regulog: TreR - Alteromonadales
Biological process: Trehalose utilization
Effector: Trehalose
Regulator family: LacI
